Caption: The last five steps of the ergosterol biosynthetic pathway in Saccharomyces cerevis. ERG6, S-adenosylmethionine sterol methyltransferase; ERG2, C8-C7 sterol isomerase; ERG3, Δ5-desaturase; ERG5, Δ22-desaturase; ERG4, Δ24-reductase. Figure adapted from Lees et al. ().
Paper: Vitamin D in plants: a review of occurrence, analysis, and biosynthesis. Rie B. Jäpelt, et al. Front Plant Sci. 2013;4:136. PMC3651966, F7
Pathway figure: The last five steps of the ergosterol biosynthetic pathway in Saccharomyces cerevis
